EC 3.1.1.17: gluconolactonase (BRENDA) (part 1 of 2)
Reaction: D-glucono-1,5-lactone + H2O = D-gluconate
Class: Hydrolases > Acting on ester bonds > Carboxylic-ester hydrolases
Synonyms: lactonase, aldonolactonase, glucono-delta-lactonase, gulonolactonase, D-glucono-delta-lacton-hydrolase, GL, MGL, D-glucono-delta-lactone lactonohydrolase, PON1, senescence marker protein 30, SMP30, paraoxonase1, senescence marker protein-30, regucalcin, GNL, SMP30/GNL, senescence marker protein-30/gluconolactonase, membrane-bound D-glucono-delta-lactone hydrolase, ALase, SMP-30, XC5397, PpgL, human paraoxonase 1, PspL, PpgL-like protein
BRENDA pathways: Entner Doudoroff pathway; ascorbate metabolism
KEGG pathways: Ascorbate and aldarate metabolism; Biosynthesis of secondary metabolites; Galactose metabolism; Microbial metabolism in diverse environments; Pentose phosphate pathway
MetaCyc pathways: D-galactose degradation II; Entner-Doudoroff pathway II (non-phosphorylative); Entner-Doudoroff pathway III (semi-phosphorylative); L-ascorbate biosynthesis IV (animals, D-glucuronate pathway); L-ascorbate biosynthesis V (euglena, D-galacturonate pathway); L-ascorbate biosynthesis VI (plants, myo-inositol pathway); L-ascorbate biosynthesis VII (plants, D-galacturonate pathway); L-ascorbate biosynthesis VIII (engineered pathway); L-ascorbate degradation II (bacterial, aerobic); L-ascorbate degradation V; L-glucose degradation; cyclohexanol degradation; glucose and glucose-1-phosphate degradation; glucose degradation (oxidative); sorbitol biosynthesis II

Protein:
- Zymomonas mobilis, Delftia acidovorans, Pseudomonas aeruginosa, Pseudomonas chlororaphis, Pseudomonas fluorescens, Rhodotorula mucilaginosa, Bos taurus, Sus scrofa, Aspergillus sp., Aspergillus niger, Saccharomyces cerevisiae, Rattus norvegicus, Mus musculus, Homo sapiens, Gluconobacter oxydans, Gluconobacter oxydans IFO 3244, Pseudomonas syringae pv. syringae, Pseudomonas syringae pv. syringae B728a [Zachariou 1986, Nidetzky 1997, Carper 1982, Bailey 1979, Roberts 1978, Moeller 1973, Silveira 1999, Witteveen 1993, Hanazato 1990, Brodie 1955, Kanagasundaram 1992, Constantinides 1972, Ogawa 2002, Kondo 2006, Pedruzzi 2007, Kondo 2008, Furusawa 2008, Tavori 2008, Shinagawa 2009, Nguyen 2009, Tarighi 2011, Kagami 2013]
- DSM 473; Zymomonas mobilis [Nidetzky 1997]
- K12; Escherichia coli [Hucho 1972]
- Z1-81; Zymomonas mobilis, Zymomonas mobilis Z1-81 [Wisbeck 1997]
- strains PAO-S1 and PAO-B1; Pseudomonas aeruginosa [Tarighi 2008]
- GNL (A9CPS8); Euglena gracilis, Euglena gracilis Z [Ishikawa 2008]
- gnl (Q01578); Zymomonas mobilis subsp. mobilis, Zymomonas mobilis subsp. mobilis ATCC 31821, Zymomonas mobilis subsp. mobilis CP4, Zymomonas mobilis subsp. mobilis ZM4 [Alvin 2017]
- gnl1 (B0RN69); Xanthomonas campestris [Chen 2008]
- RGN (Q15493); Homo sapiens [Aizawa 2013]
- Rgn (Q64374); Mus musculus [Aizawa 2013]

Reaction and mechanism:
- D-glucono-1,5-lactone + H2O = D-gluconate (Acts on a wide range of hexose-1,5-lactones. The hydrolysis of L-gulono-1,5-lactone was previously listed as EC 3.1.1.18, aldonolactonase.); Aspergillus niger [Ogawa 2002]

Natural substrates and products:
- GNL is a key enzyme involved in vitamin C biosynthesis; Mus musculus [Kondo 2008]
- glucose and a high oxygen level are necessary for the induction of the enzyme in the wild-type strain. The goxB mutation results in constitutive expression of all three activities; Aspergillus niger [Witteveen 1993]
- neither beta-glucosidase nor lactonase alone can splitt cellobionic acid, but when the two enzymes are recombined the cellobionolytic activity is revovered; Aspergillus sp. [Moeller 1973]
- senescence marker protein 30 plays a role in ascorbic acid biosynthesis; Rattus norvegicus [Kondo 2006]
- D-glucono-1,5-lactone + H2O -> D-gluconate; Zymomonas mobilis, Mus musculus, Homo sapiens, Zymomonas mobilis subsp. mobilis, Zymomonas mobilis subsp. mobilis ZM4, Zymomonas mobilis subsp. mobilis CP4, Zymomonas mobilis subsp. mobilis ATCC 31821 [Pedruzzi 2007, Kagami 2013, Aizawa 2013, Alvin 2017]

Substrates and products:
- XC5397 does not hydrolyze D-gulono-1,4-lactone, L-gulono-1,4-lactone, and D-ribono-1,4-lactone; Xanthomonas campestris [Chen 2008]
- neither beta-glucosidase nor lactonase alone can split cellobionic acid, but when the two enzymes are recombined the cellobionolytic activity is recovered; Aspergillus sp. [Moeller 1973]
- relating lactones rate of hydrolysis reveal an inverse correlation with the docking energy of the ligands-PON1 complex, and a direct correlation with the lactone side chain length; Homo sapiens [Tavori 2008]
- (1R,5S)-oxabicyclooctenone + H2O -> ? (hydrolysis: 0.83 micromol/min/mg); Homo sapiens [Tavori 2008]
- (1S,5R)-oxabicyclooctenone + H2O -> ? (hydrolysis: 1.67 micromol/min/mg); Homo sapiens [Tavori 2008]
- (S)-5-oxo-2-tetrahydrofurancarboxylic acid + H2O -> L-alpha-hydroxyglutaric acid; Pseudomonas aeruginosa [Tarighi 2008]
- 6-phosphoglucono-1,5-lactone + H2O -> ?; Saccharomyces cerevisiae [Brodie 1955]
- alpha-angelica lactone + H2O -> ? (hydrolysis: 18.3 micromol/min/mg); Homo sapiens [Tavori 2008]
- beta-hydroxybutyrolactone + H2O -> ? (hydrolysis: 3.83 micromol/min/mg); Homo sapiens [Tavori 2008]
- D-cellobiono-1,5-lactone + H2O -> ?; Rhodotorula mucilaginosa [Nidetzky 1997]
- D-galactonic acid + H2O -> ?; Euglena gracilis, Euglena gracilis Z [Ishikawa 2008]
- D-galactono-1,4-lactone + H2O -> ?; Saccharomyces cerevisiae [Brodie 1955]
- D-galactono-1,4-lactone + H2O <=> ? (wild type enzyme shows 4.33% specific activity, recombinant enzyme shows 70% specific activity compared to the reaction with D-glucono-1,5-lactone); Euglena gracilis, Euglena gracilis Z [Ishikawa 2008]
- D-galactono-1,5-lactone + H2O -> D-galactonate; Rattus norvegicus [Kondo 2006]
- D-glucono-1,4-lactone + H2O -> D-gluconate; Bos taurus, Saccharomyces cerevisiae [Bailey 1979, Brodie 1955]
- D-glucono-1,4-lactone + H2O -> D-gluconate (15% of the activity with D-glucono-1,5-lactone); Escherichia coli [Hucho 1972]
- D-glucono-1,4-lactone + H2O -> D-gluconate (25% of the activity with D-glucono-1,5-lactone); Sus scrofa [Roberts 1978]
- D-glucono-1,4-lactone + H2O -> D-gluconate (no activity); Rhodotorula mucilaginosa [Nidetzky 1997]
- D-glucono-1,5-lactone + H2O -> D-gluconate; Pseudomonas fluorescens, Pseudomonas aeruginosa, Delftia acidovorans, Zymomonas mobilis, Rhodotorula mucilaginosa, Pseudomonas chlororaphis, Bos taurus, Sus scrofa, Aspergillus sp., Escherichia coli, Aspergillus niger, Saccharomyces cerevisiae, Zymomonas mobilis Z1-81, Rattus norvegicus, Mus musculus [Nidetzky 1997, Carper 1982, Bailey 1979, Roberts 1978, Moeller 1973, Silveira 1999, Hucho 1972, Witteveen 1993, Hanazato 1990, Brodie 1955, Kanagasundaram 1992, Constantinides 1972, Wisbeck 1997, Ogawa 2002, Kondo 2006, Kondo 2008, Furusawa 2008, Tarighi 2008]
- D-glucono-1,5-lactone + H2O -> D-gluconate (100% relative activity); Gluconobacter oxydans, Gluconobacter oxydans IFO 3244 [Shinagawa 2009]
- D-glucono-1,5-lactone + H2O -> D-gluconate (XC5397 exhibits lactonase activity only toward D-glucono-1,5-lactone); Xanthomonas campestris [Chen 2008]
- D-glucono-1,5-lactone + H2O -> D-gluconate (gluconolactone); Zymomonas mobilis [Zachariou 1986]
- D-glucono-1,5-lactone + H2O <=> D-gluconate (wild type and recombinant enzyme show 100% specific activity); Euglena gracilis, Euglena gracilis Z [Ishikawa 2008]
- D-gulono-1,4-lactone + H2O <=> D-galactonate (wild type enzyme shows 12.0% specific activity, recombinant enzyme shows 20.1% specific activity compared to the reaction with D-glucono-1,5-lactone); Euglena gracilis, Euglena gracilis Z [Ishikawa 2008]
- D-gulono-1,5-lactone + H2O -> ?; Euglena gracilis [Ishikawa 2008]
- D-gulono-1,5-lactone + H2O -> D-gulonate; Rattus norvegicus [Kondo 2006]
- D-xylono-1,5-lactone + H2O -> D-xylonate (90% relative activity compared to D-glucono-1,5-lactone); Gluconobacter oxydans, Gluconobacter oxydans IFO 3244 [Shinagawa 2009]
- delta-decanolactone + H2O -> ? (hydrolysis: 25.1 micromol/min/mg); Homo sapiens [Tavori 2008]
- delta-dodecanolactone + H2O -> ? (hydrolysis: 9.65 micromol/min/mg); Homo sapiens [Tavori 2008]
- delta-hexalactone + H2O -> ? (hydrolysis: 7.2 micromol/min/mg); Homo sapiens [Tavori 2008]
- delta-nonalactone + H2O -> 5-hydroxynonanoate (hydrolysis: 15 micromol/min/mg); Homo sapiens [Tavori 2008]
- delta-undecatiolactone + H2O -> ? (hydrolysis: 28.7 micromol/min/mg); Homo sapiens [Tavori 2008]
- delta-valerolactone + H2O -> ? (hydrolysis: 67.1 micromol/min/mg); Homo sapiens [Tavori 2008]
- dihydrocoumarin + H2O -> ? (hydrolysis: 12.99 micromol/min/mg); Homo sapiens [Tavori 2008]
- epsilon-caprolactone + H2O -> ? (hydrolysis: 14.8 micromol/min/mg); Homo sapiens [Tavori 2008]
- gamma-butyrolactone + H2O -> ? (hydrolysis: 3.21 micromol/min/mg); Homo sapiens [Tavori 2008]
- gamma-decalactone + H2O -> ? (hydrolysis: 17.38 micromol/min/mg); Homo sapiens [Tavori 2008]
- gamma-heptalactone + H2O -> ? (hydrolysis: 5.72 micromol/min/mg); Homo sapiens [Tavori 2008]
- gamma-hexalactone + H2O -> ? (hydrolysis: 5.17 micromol/min/mg); Homo sapiens [Tavori 2008]
- gamma-nonalactone + H2O -> 4-hydroxynonanoate (hydrolysis: 14.47 micromol/min/mg); Homo sapiens [Tavori 2008]
- gamma-octalactone + H2O -> ? (hydrolysis: 6.92 micromol/min/mg); Homo sapiens [Tavori 2008]
- gamma-undecalactone + H2O -> ? (hydrolysis: 12.72 micromol/min/mg); Homo sapiens [Tavori 2008]
- gamma-valerolactone + H2O -> ? (hydrolysis: 4.5 micromol/min/mg); Homo sapiens [Tavori 2008]
- homogenestic acid lactone + H2O -> ? (hydrolysis: 32.95 micromol/min/mg); Homo sapiens [Tavori 2008]
- L-galactonic acid + H2O -> ?; Euglena gracilis [Ishikawa 2008]
- L-galactono-1,4-lactone + H2O <=> ? (wild type enzyme shows 0.37% specific activity, recombinant enzyme shows 62.8% specific activity compared to the reaction with D-glucono-1,5-lactone); Euglena gracilis [Ishikawa 2008]
- L-galactono-1,5-lactone + H2O -> L-galactonate; Rattus norvegicus [Kondo 2006]
- L-glucono-1,5-lactone + H2O -> L-gluconate; Rattus norvegicus [Kondo 2006]
- L-glucono-1,5-lactone + H2O <=> L-gluconate (wild type enzyme shows 2.49% specific activity, recombinant enzyme shows no activity compared to the reaction with D-glucono-1,5-lactone); Euglena gracilis, Euglena gracilis Z [Ishikawa 2008]
- L-gulonic acid + H2O -> ?; Euglena gracilis [Ishikawa 2008]
- L-gulono-1,4-lactone + H2O <=> L-gulonate (wild type enzyme shows 1.24% specific activity, recombinant enzyme shows 105% specific activity compared to the reaction with D-glucono-1,5-lactone); Euglena gracilis [Ishikawa 2008]
- L-gulono-1,5-lactone + H2O -> L-gulonate; Rattus norvegicus [Kondo 2006]
- lactabionic-1,5-lactone + H2O -> ?; Saccharomyces cerevisiae [Brodie 1955]
- phenyl acetate + H2O -> ? (hydrolysis: 112 micromol/min/mg); Homo sapiens [Tavori 2008]
- valerolactone + H2O -> ?; Homo sapiens [Nguyen 2009]
- xylitol + H2O -> ?; Homo sapiens, Mus musculus [Aizawa 2013]

Metals and ions:
- Mn2+, Co2+, Mg2+, and Ca2+ have a significant low effect on the activity to 19, 9, 8, and 7%, respectively; Euglena gracilis [Ishikawa 2008]
- Ca2+ (contains two calcium ions); Xanthomonas campestris [Chen 2008]
- Ca2+ (the purified enzyme is strictly dependent on Ca2+ and undergoes rapid denaturing precipitation on Ca2+ depletion even in the presence of detergent); Gluconobacter oxydans [Shinagawa 2009]
- Co2+ (the enzyme requires divalent cations such as Mn2+, Mg2+ or Co2+); Saccharomyces cerevisiae [Brodie 1955]
- Mg2+ (activates); Rhodotorula mucilaginosa [Nidetzky 1997]
- Mg2+ (divalent metal ion required, Mn2+ is preferred over Mg2+); Bos taurus [Bailey 1979]
- Mg2+ (the enzyme requires divalent cations such as Mn2+, Mg2+ or Co2+); Saccharomyces cerevisiae [Brodie 1955]
- Mn2+ (27% of the activation observed with Zn2+); Rattus norvegicus [Kondo 2006]
- Mn2+ (activates); Rhodotorula mucilaginosa [Nidetzky 1997]
- Mn2+ (divalent metal ion required, Mn2+ is preferred over Mg2+); Bos taurus [Bailey 1979]
- Mn2+ (the enzyme requires divalent cations such as Mn2+, Mg2+ or Co2+); Saccharomyces cerevisiae [Brodie 1955]
- Zinc (contains at least 1 atom of tightly bound zinc per enzyme subunit); Bos taurus [Carper 1982]
- Zn2+ (required); Rattus norvegicus [Kondo 2006]
- Zn2+ (the enzyme requires a divalent metal ion for maximum activity which is obtained by the addition of 0.075 mM Zn2+); Euglena gracilis [Ishikawa 2008]

Activators (+):
- hydrogen peroxide (stimulates activity at 0.1-0.5 mM); Euglena gracilis [Ishikawa 2008]

Inhibitors (-):
- not inhibited by L-ascorbic acid and dithiothreitol; Euglena gracilis [Ishikawa 2008]
- ascorbate/Cu2+ (oxidative system ascorbate/Cu2+ is the most potent in inactivating the lactonase activity of purified PON1, 0.5 mM/0.001 mM: up to 100% inhibition, 0.1 mM/0.001 mM: 90% inhibition, 95%-100% inhibition. Oleic acid prevents the ascorbate/Cu2+-induced inactivation); Homo sapiens [Nguyen 2009]
- ascorbate/Fe2+ (0.5 mM/0.002 mM: 20% inhibiiton); Homo sapiens [Nguyen 2009]
- Cu2+ (0.001 mM, 30% inhibition); Homo sapiens [Nguyen 2009]
- Diazotetrazole; Bos taurus [Bailey 1979]
- EDTA (Mg2+ or Ca2+ protects against inactivation); Escherichia coli [Hucho 1972]
- EDTA (highly sensitive to EDTA, the lost activity can be restored to the original level by the addition of divalent cations of the order Ca2+ = Mg2+ > Zn2+ > Fe2+ = Co2+, Mn2+, Ni2+, Cu2+ > Mo2+); Gluconobacter oxydans [Shinagawa 2009]
- EDTA (partially sensitive to EDTA); Pseudomonas aeruginosa [Tarighi 2008]
- EDTA (strong inhibition); Euglena gracilis [Ishikawa 2008]
- EGTA (highly sensisitve to EGTA, the lost activity can be restored to the original level by the addition of divalent cations of the order Ca2+ = Mg2+ > Zn2+ > Fe2+ = Co2+, Mn2+, Ni2+, Cu2+ > Mo2+); Gluconobacter oxydans [Shinagawa 2009]
- ethanol (10 mM, 20% inhibition); Zymomonas mobilis [Zachariou 1986]
- metal-complexing agents (activity is restored by excess of Ca2+, Mn2+ or Zn2+); Zymomonas mobilis [Zachariou 1986]
- N-Acetylimidazole; Bos taurus [Bailey 1979]
- N-ethylmaleimide; Euglena gracilis [Ishikawa 2008]
- NaOCl (1 mM, 20% inhibition); Homo sapiens [Nguyen 2009]
- PCMB; Bos taurus [Bailey 1979]
- PCMB (0.1 mM, no inactivation); Escherichia coli [Hucho 1972]

KM:
- 0.0162 mM for D-glucono-1,5-lactone (in 1 mM potassium phosphate buffer (pH 7.0) with 0.075 mM CaCl2); Xanthomonas campestris [Chen 2008]
- 1.55 mM for L-galactonic acid (recombinant enzyme); Euglena gracilis [Ishikawa 2008]
- 1.67 mM for L-galactono-1,4-lactone (recombinant enzyme); Euglena gracilis [Ishikawa 2008]
- 2.08 mM for D-gulono-1,5-lactone (recombinant enzyme); Euglena gracilis [Ishikawa 2008]
- 25 mM for D-glucono-1,5-lactone (estimated value); Gluconobacter oxydans [Shinagawa 2009]
- 3.05 mM for L-gulono-1,4-lactone (recombinant enzyme); Euglena gracilis [Ishikawa 2008]
- 4.55 mM for L-Gulonic acid (recombinant enzyme); Euglena gracilis [Ishikawa 2008]
- 6.2 mM for glucono-1,5-lactone; Sus scrofa [Roberts 1978]
- 9.1 mM for D-glucono-1,5-lactone; Bos taurus [Bailey 1979]
- 9.4 mM for D-glucono-1,5-lactone (pH 6.4); Rattus norvegicus [Kondo 2006]
- 9.4 mM for D-glucono-1,5-lactone (wild type enzyme); Euglena gracilis [Ishikawa 2008]

kcat:
- 1040 s-1 for L-gulono-1,4-lactone (recombinant enzyme); Euglena gracilis [Ishikawa 2008]
- 1503 s-1 for L-Gulonic acid (recombinant enzyme); Euglena gracilis [Ishikawa 2008]
- 160 s-1 for D-gulono-1,5-lactone (recombinant enzyme); Euglena gracilis [Ishikawa 2008]
- 192 s-1 for D-glucono-1,5-lactone (wild type enzyme); Euglena gracilis [Ishikawa 2008]
- 450 s-1 for L-galactono-1,4-lactone (recombinant enzyme); Euglena gracilis [Ishikawa 2008]
- 615 s-1 for L-galactonic acid (recombinant enzyme); Euglena gracilis [Ishikawa 2008]

Specific activity:
- 0.08 µmol/min/mg (crude extract); Gluconobacter oxydans [Shinagawa 2009]
- 0.8 µmol/min/mg (wild type enzyme, using L-galactono-1,4-lactone as substrate); Euglena gracilis [Ishikawa 2008]
- 1001 µmol/min/mg; Bos taurus [Bailey 1979]
- 1040 µmol/min/mg; Sus scrofa [Roberts 1978]
- 12 µmol/min/mg (wild type enzyme, using D-gulono-1,4-lactone as substrate); Euglena gracilis [Ishikawa 2008]
- 175.3 µmol/min/mg; Rhodotorula mucilaginosa [Nidetzky 1997]
- 1894 µmol/min/mg (wild-type strain, pH 6.8, 25°C); Zymomonas mobilis subsp. mobilis [Alvin 2017]
- 2 µmol/min/mg; Saccharomyces cerevisiae [Brodie 1955]
- 2.5 µmol/min/mg (after 31.2fold purification); Gluconobacter oxydans [Shinagawa 2009]
- 2.7 µmol/min/mg (wild type enzyme, using L-gulono-1,4-lactone as substrate); Euglena gracilis [Ishikawa 2008]
- 20.1 µmol/min/mg (recombinant enzyme, using D-gulono-1,4-lactone as substrate); Euglena gracilis [Ishikawa 2008]
- 217 µmol/min/mg (wild type enzyme, using D-glucono-1,5-lactone as substrate); Euglena gracilis [Ishikawa 2008]
- 24.5 µmol/min/mg (recombinant enzyme, using L-galactono-1,4-lactone as substrate); Euglena gracilis [Ishikawa 2008]
- 27.3 µmol/min/mg (recombinant enzyme, using D-galactono-1,4-lactone as substrate); Euglena gracilis [Ishikawa 2008]
- 39 µmol/min/mg (recombinant enzyme, using D-glucono-1,5-lactone as substrate); Euglena gracilis [Ishikawa 2008]
- 40.9 µmol/min/mg (recombinant enzyme, using L-gulono-1,4-lactone as substrate); Euglena gracilis [Ishikawa 2008]
- 5.4 µmol/min/mg (wild type enzyme, using L-glucono-1,5-lactone as substrate); Euglena gracilis [Ishikawa 2008]
- 9.4 µmol/min/mg (wild type enzyme, using D-galactono-1,4-lactone as substrate); Euglena gracilis [Ishikawa 2008]

Function:
- malfunction (deletion of the pspL gene causes a delay in lag phase growth of Pseudomonas syringae pv. syringae strain B728a); Pseudomonas syringae pv. syringae [Tarighi 2011]
- metabolism (the enzyme is involved in ascorbic acid biosynthesis); Mus musculus [Kagami 2013]
- physiological function (the PpgL-like protein PspL plays a role in quorum sensing of Pseudomonas syringae pv. syringae strain B728a and important for the fitness of the bacterium and for motility); Pseudomonas syringae pv. syringae [Tarighi 2011]

Expression:
- up-regulated (SMP30/GNL mRNA expression is evident at the start of gestation, increases for the next 8 days then decreases rapidly until day 11 of gestation); Mus musculus [Kagami 2013]

Localisation:
- cytosol; Bos taurus [Bailey 1979]
- membrane; Gluconobacter oxydans [Shinagawa 2009]
- periplasm; Zymomonas mobilis, Pseudomonas aeruginosa [Kanagasundaram 1992, Tarighi 2008]
- soluble (solubilization with 1 M CaCl2); Gluconobacter oxydans [Shinagawa 2009]

Source tissue:
- not detected in spleen; Mus musculus [Kagami 2013]
- brain; Mus musculus [Kagami 2013]
- heart; Mus musculus [Kagami 2013]
- kidney; Mus musculus [Kagami 2013]
- liver; Bos taurus, Sus scrofa, Rattus norvegicus [Carper 1982, Bailey 1979, Roberts 1978, Kondo 2006]
- liver (highest expression); Mus musculus [Kagami 2013]
- lung; Mus musculus [Kagami 2013]
- ovary; Mus musculus [Kagami 2013]
- plasma; Homo sapiens [Nguyen 2009]
- testis; Mus musculus [Kagami 2013]
- thymus; Mus musculus [Kagami 2013]

Variants:
- SMP30/GNL knockout mice lack the ability to synthesize vitamin C in vivo; Mus musculus [Kondo 2008]
- the potential gluconolactone production of the gluconolactonase-deficient strain Zymomonas mobilis ZM4 gnlDELTA, which has completely lost its gluconolactonase activity, are investigated via growth inhibitory assay and biotransformation of glucose and fructose into gluconolactone and sorbitol, respectively. The mutant strain shows severe growth inhibitions in the presence of 2 mM hydrogen peroxide, indicating that it is more susceptible to oxidative stress conditions than the wild-type strain; Zymomonas mobilis subsp. mobilis [Alvin 2017]
- E48A (mutant shows only marginal activities of approximately 10% toward D-glucono-1,5-lactone compared to that of the wild type enzyme); Xanthomonas campestris [Chen 2008]
- N134A (mutant shows only marginal activities of approximately 10% toward D-glucono-1,5-lactone compared to that of the wild type enzyme); Xanthomonas campestris [Chen 2008]
- N191 (mutant shows only marginal activities of approximately 10% toward D-glucono-1,5-lactone compared to that of the wild type enzyme); Xanthomonas campestris [Chen 2008]
- synthesis (the enzyme is useful in the enzymatic bioconversion of fructose and lactose to gluconic acid and sorbitol, respectively, by the enzyme's glucose-fructose oxidoreductase and gluconolactonase activities, method development and evaluation for separation of reaction product mixtures containing lactobionic acid, sorbitol, lactose and fructose by HPLC, overview); Zymomonas mobilis [Pedruzzi 2007]

Subunits:
- 3 * 30000 or 4 * 44000, SDS-PAGE; Zymomonas mobilis [Zachariou 1986]
- x * 34000, SDS-PAGE; Homo sapiens, Mus musculus [Aizawa 2013]
- dimer (2 * 32000, SDS-PAGE); Zymomonas mobilis [Kanagasundaram 1992]
- hexamer (6 * 37200, SDS-PAGE); Sus scrofa [Roberts 1978]
- hexamer (6 * 39400, SDS-PAGE); Bos taurus [Bailey 1979]
- homodimer (2 * 60000, gel filtration and SDS-PAGE); Gluconobacter oxydans [Shinagawa 2009]
- homodimer (x-ray crystallography); Xanthomonas campestris [Chen 2008]

Molecular weight:
- 120000 Da (gel filtration); Gluconobacter oxydans [Shinagawa 2009]
- 223000 Da (gel filtration); Sus scrofa [Roberts 1978]
- 233000 Da (gel filtration); Bos taurus [Bailey 1979]
- 30000 Da (3 * 30000 or 4 * 44000, SDS-PAGE); Zymomonas mobilis [Zachariou 1986]
- 32000 Da (2 * 32000, SDS-PAGE); Zymomonas mobilis [Kanagasundaram 1992]
- 34000 Da (about 34000 Da, recombinant enzyme, SDS-PAGE); Euglena gracilis [Ishikawa 2008]
- 34000 Da (x * 34000, SDS-PAGE); Homo sapiens, Mus musculus [Aizawa 2013]
- 37200 Da (6 * 37200, SDS-PAGE); Sus scrofa [Roberts 1978]
- 39400 Da (6 * 39400, SDS-PAGE); Bos taurus [Bailey 1979]
- 40000 Da (about 40000 Da, SDS-PAGE); Pseudomonas aeruginosa [Tarighi 2008]
- 44000 Da (3 * 30000 or 4 * 44000, SDS-PAGE); Zymomonas mobilis [Zachariou 1986]
- 45000 Da (SDS-PAGE); Homo sapiens [Nguyen 2009]
- 60000 Da (2 * 60000, gel filtration and SDS-PAGE); Gluconobacter oxydans [Shinagawa 2009]
- 63000 Da (gel filtration); Zymomonas mobilis [Kanagasundaram 1992]
- 90000 Da (gel filtration); Zymomonas mobilis [Zachariou 1986]

pH optimum:
- 5-5.5; Gluconobacter oxydans [Shinagawa 2009]
- 6.8 (assay at); Zymomonas mobilis subsp. mobilis [Alvin 2017]
- 7; Zymomonas mobilis [Zachariou 1986]
- 7.1; Bos taurus [Bailey 1979]
- 8.3 (assay at); Homo sapiens [Nguyen 2009]

Temperature optimum:
- 25 °C (assay at); Zymomonas mobilis subsp. mobilis [Alvin 2017]
- 32 °C; Rhodotorula mucilaginosa [Nidetzky 1997]

Thermal stability:
- 25 °C (in presence of 0.1% Tween 20 and 5 mM dithiothreitol, half-life: 35 days); Rhodotorula mucilaginosa [Nidetzky 1997]
- 4 °C (in presence of 0.1% Tween 20 and 5 mM dithiothreitol, half-life: 5 days); Rhodotorula mucilaginosa [Nidetzky 1997]

Stability:
- 100 mM NaCl, 4 mM K-gluconate or 25% glycerol slightly stabilize; Rhodotorula mucilaginosa [Nidetzky 1997]

Crystal structure:
- hanging drop vapor diffusion method, using 1.6 M ammonium sulfate and 100 mM Tris-HCl, pH 8.5; Mus musculus [Aizawa 2013]
- hanging-dop vapor diffusion method, using 28% (w/v) PEG6000, 100 mM Tris-HCl pH 7.5, and 5 mM CaCl2; Homo sapiens [Aizawa 2013]
- sitting drop vapour diffusion method, using 0.1 M imidazole (pH 8.0), 0.25 M Ca(OAc)2, and 15% PEG 3350 as a precipitant; Xanthomonas campestris [Chen 2008]

Cloning:
- expressed in Escherichia coli; Pseudomonas aeruginosa [Tarighi 2008]
- expressed in Escherichia coli BL21 (DE3) pLysS cells; Xanthomonas campestris [Chen 2008]
- expressed in Escherichia coli BL21(DE3) cells; Mus musculus [Aizawa 2013]
- expressed in Escherichia coli BL21(DE3)-Rossetta2/pLysS cells; Homo sapiens [Aizawa 2013]
- expressed in Escherichia coli BL21-CodonPlus (DE3)-RIL cells; Euglena gracilis [Ishikawa 2008]
- expression in Escherichia coli; Rattus norvegicus [Kondo 2006]
- expression in Escherichia coli JM101; Zymomonas mobilis [Kanagasundaram 1992]

Purification:
- 100fold; Aspergillus niger [Ogawa 2002]
- ammonium sulfate precipitation, Toyopearl DEAE-650M column chromatography, phenyl Sepharose column chromatography, and Superdex 200 gel filtration; Homo sapiens [Aizawa 2013]
- His-Trap nickel affinity chromatography column chromatography and Superdex 75 gel filtration; Pseudomonas aeruginosa [Tarighi 2008]
- polyethyleneglycol 6000 precipitation and Sephadex G-75 gel filtration; Gluconobacter oxydans [Shinagawa 2009]
- TALON metal affinity resin column chromatography; Euglena gracilis [Ishikawa 2008]
- Toyopearl DEAE-650M column chromatography, Toyopearl SuperQ-650M column chromatography, phenyl Sepharose column chromatography, and Superdex 200 gel filtration; Mus musculus [Aizawa 2013]
- using different types of chromatographies; Homo sapiens [Nguyen 2009]

Application:
- analysis (auxiliary enzyme for assaying glucose-fructose oxidoreductase activity); Rhodotorula mucilaginosa [Nidetzky 1997]
- analysis (response characteristics of a glucose-sensitive field-effect transistor. Coimmobilization of glucose oxidase and gluconolactonase in a membrane of a glucose sensor shows a sufficient response amplitude, whereas without gluconolactonase no detectable response is observed up to 3 mM glucose); Aspergillus niger [Hanazato 1990]
- molecular biology (coimmobilization with glucose oxidase in polyelectrolyte gels for improvement of kinetic properties, active enzymes in the gel undergo a shrinking process due to a sudden drop in pH, gel volume phase transition, overview); Aspergillus niger [Ogawa 2002]
- synthesis (bioconversion of glucose and fructose to gluconic acid and sorbitol, respectively, by the enzymes glucose-fructose oxidoreductase and gluconolactonase, contained in untreated cells of Zymomonas mobilis); Zymomonas mobilis [Silveira 1999]
- synthesis (enzyme is involved in the production of gluconic acid); Zymomonas mobilis [Wisbeck 1997]

References:
[Zachariou 1986] Zachariou, M.; Scopes, R.K. Glucose-fructose oxidoreductase, a new enzyme isolated from Zymomonas mobilis that is responsible for sorbitol production (1986), J. Bacteriol., 167, 863-869.
[Nidetzky 1997] Nidetzky, B.; Furlinger, M.; Gollhofer, D.; Haug, I.; Haltrich, D.; Kulbe, K.D. Simultaneous enzymatic synthesis of gluconic acid and sorbitol. Production, purification, and application of glucose-fructose oxidoreductase and gluconolactonase (1997), Appl. Biochem. Biotechnol., 63-65, 173-188.
[Carper 1982] Carper, W.R.; Mehra, A.S.; Campbell, D.P.; Levisky, J.A. Gluconolactonase: a zinc containing metalloprotein (1982), Experientia, 38, 1046-1047.
[Bailey 1979] Bailey, G.D.; Roberts, B.D.; Buess, C.M.; Carper, W.R. Purification and partial characterization of beef liver gluconolactonase (1979), Arch. Biochem. Biophys., 192, 482-488.
[Roberts 1978] Roberts, B.D.; Bailey, G.D.; Buess, C.M.; Carper, W.R. Purification and characterization of hepatic porcine gluconolactonase (1978), Biochem. Biophys. Res. Commun., 84, 322-327.
[Moeller 1973] Moeller, P. On the enzymatic hydrolysis of cellobionic acid. I. Synergistic effect of beta-glucosidase and lactonase fractions from Aspergillus cellulase (1973), Hoppe-Seyler's Z. Physiol. Chem., 354, 1271-1276.
[Silveira 1999] Silveira, M.M.; Wisbeck, E.; Lemmel, C.; Erzinger, G.; Lopes da Costa, J.P.; Bertasso, M.; Jonas, R. Bioconversion of glucose and fructose to sorbitol and gluconic acid by untreated cells of Zymomonas mobilis (1999), J. Biotechnol., 75, 99-103.
[Hucho 1972] Hucho, F.; Wallenfels, K. Glucono-lactonase from Escherichia coli (1972), Biochim. Biophys. Acta, 276, 176-179.
[Witteveen 1993] Witteveen, C.F.B.; van de Vondervoort, P.J.I.; van den Broeck, H.C.; van Engelenburg, F.A.C.; de Graaff, L.H.; Hillebrand, M.H.B.C.; Schaap, P.J.; Visser, J. Induction of glucose oxidase, catalase, and lactonase in Aspergillus niger (1993), Curr. Genet., 24, 408-416.
[Hanazato 1990] Hanazato, Y.; Shiono, S.; Maeda, M. Response characteristics of the glucose-sensitive field-effect transistor. Computer simulation of the effect of gluconolactonase coimmobilization in a glucose oxidase membrane (1990), Anal. Chim. Acta, 231, 213-220.
[Brodie 1955] Brodie, A.F.; Lipmann, F. Identification of a gluconolactonase (1955), J. Biol. Chem., 212, 677-685.
[Kanagasundaram 1992] Kanagasundaram, V.; Scopes, R. Isolation and characterization of the gene encoding gluconolactonase from Zymomonas mobilis (1992), Biochim. Biophys. Acta, 1171, 198-200.
[Constantinides 1972] Constantinides, A.; Myles, S.J.; Vieth, W.R. Glucono- -lactonase from Saccharomyces cerevisiae: extraction, purification and characterization (1972), Enzymologia, 43, 121-128.
[Wisbeck 1997] Wisbeck, E.; Silveira, M.M.; Ninow, J.; Jonas, R. Evaluation of the flocculent strain Zymomonas mobilis Z1-81 for the production of sorbitol and gluconic acid (1997), J. Basic Microbiol., 37, 445-449.
[Ogawa 2002] Ogawa, K.; Nakajima-Kambe, T.; Nakahara, T.; Kokufuta, E. Coimmobilization of gluconolactonase with glucose oxidase for improvement in kinetic property of enzymatically induced volume collapse in ionic gels (2002), Biomacromolecules, 3, 625-631.
[Kondo 2006] Kondo, Y.; Inai, Y.; Sato, Y.; Handa, S.; Kubo, S.; Shimokado, K.; Goto, S.; Nishikimi, M.; Murayama, N.; Ishigami, A. Senecence marker protein 30 functions as gluconolactonase in L-ascorbic acid biosynthesis, and its knockout mice are prone to scurvy (2006), Proc. Natl. Acad. Sci. USA, 103, 5723-2728.
[Pedruzzi 2007] Pedruzzi, I.; Malvessi, E.; Mata, V.G.; Silva, E.A.; Silveira, M.M.; Rodrigues, A.E. Quantification of lactobionic acid and sorbitol from enzymatic reaction of fructose and lactose by high-performance liquid chromatography (2007), J. Chromatogr. A, 1145, 128-132.
[Kondo 2008] Kondo, Y.; Sasaki, T.; Sato, Y.; Amano, A.; Aizawa, S.; Iwama, M.; Handa, S.; Shimada, N.; Fukuda, M.; Akita, M.; Lee, J.; Jeong, K.S.; Maruyama, N.; Ishigami, A. Vitamin C depletion increases superoxide generation in brains of SMP30/GNL knockout mice (2008), Biochem. Biophys. Res. Commun., 377, 291-296.
[Furusawa 2008] Furusawa, H.; Sato, Y.; Tanaka, Y.; Inai, Y.; Amano, A.; Iwama, M.; Kondo, Y.; Handa, S.; Murata, A.; Nishikimi, M.; Goto, S.; Maruyama, N.; Takahashi, R.; Ishigami, A. Vitamin C is not essential for carnitine biosynthesis in vivo: verification in vitamin C-depleted senescence marker protein-30/gluconolactonase knockout mice (2008), Biol. Pharm. Bull., 31, 1673-1679.
[Tavori 2008] Tavori, H.; Khatib, S.; Aviram, M.; Vaya, J. Characterization of the PON1 active site using modeling simulation, in relation to PON1 lactonase activity (2008), Bioorg. Med. Chem., 16, 7504-7509.
[Shinagawa 2009] Shinagawa, E.; Ano, Y.; Yakushi, T.; Adachi, O.; Matsushita, K. Solubilization, purification, and properties of membrane-bound D-glucono-delta-lactone hydrolase from Gluconobacter oxydans (2009), Biosci. Biotechnol. Biochem., 73, 241-244.
[Ishikawa 2008] Ishikawa, T.; Nishikawa, H.; Gao, Y.; Sawa, Y.; Shibata, H.; Yabuta, Y.; Maruta, T.; Shigeoka, S. The pathway via D-galacturonate/L-galactonate is significant for ascorbate biosynthesis in Euglena gracilis: identification and functional characterization of aldonolactonase (2008), J. Biol. Chem., 283, 31133-31141.
[Chen 2008] Chen, C.N.; Chin, K.H.; Wang, A.H.; Chou, S.H. The first crystal structure of gluconolactonase important in the glucose secondary metabolic pathways (2008), J. Mol. Biol., 384, 604-614.
[Tarighi 2008] Tarighi, S.; Wei, Q.; Camara, M.; Williams, P.; Fletcher, M.P.; Kajander, T.; Cornelis, P. The PA4204 gene encodes a periplasmic gluconolactonase (PpgL) which is important for fitness of Pseudomonas aeruginosa (2008), Microbiology, 154, 2979-2990.
[Nguyen 2009] Nguyen, S.D.; Hung, N.D.; Cheon-Ho, P.; Ree, K.M.; Dai-Eun, S. Oxidative inactivation of lactonase activity of purified human paraoxonase 1 (PON1) (2009), Biochim. Biophys. Acta, 1790, 155-160.
[Tarighi 2011] Tarighi, S.; Taheri, P. The role of a periplasmic gluconolactonase (PpgL)-like protein in Pseudomonas syringae pv. syringae B728a (2011), World J. Microbiol. Biotechnol., 27, 1303-1311.
[Kagami 2013] Kagami, Y.; Kondo, Y.; Handa, S.; Maruyama, N.; Ishigami, A. Senescence marker protein-30/gluconolactonase expression in the mouse ovary during gestation (2013), Biol. Pharm. Bull., 36, 2005-2008.
[Aizawa 2013] Aizawa, S.; Senda, M.; Harada, A.; Maruyama, N.; Ishida, T.; Aigaki, T.; Ishigami, A.; Senda, T. Structural basis of the gamma-lactone-ring formation in ascorbic acid biosynthesis by the senescence marker protein-30/gluconolactonase (2013), PLoS ONE, 8, e53706.
[Alvin 2017] Alvin, A.; Kim, J.; Jeong, G.T.; Tsang, Y.F.; Kwon, E.E.; Neilan, B.A.; Jeon, Y.J. Industrial robustness linked to the gluconolactonase from Zymomonas mobilis (2017), Appl. Microbiol. Biotechnol., 101, 5089-5099 .